polymethylated quercetin biosynthesis

Source: MetaCyc pathway diagram

Processes:
1. SAM + quercetin => SAH + rhamnetin
   catalysed by: flavonol 7-O-methyltransferase; flavonol 7/4'-methyltransferase
2. SAM + rhamnetin => SAH + 3,7-dimethylquercetin + H+
   catalysed by: flavonol 3-O-methyltransferase
3. SAM + rhamnetin => H+ + 7,3'-dimethylquercetin + SAH
   catalysed by: flavonol 3'/5'-methyltransferase
4. SAM + quercetin => isorhamnetin + SAH + H+
   catalysed by: phenylpropanoid/flavonoid O-methyltransferase (needs or is activated by Zn2+, Ca2+, Mg2+, Co2+) (inhibited by Cu2+); AT4G26220; phenylpropanoid/flavonoid 3'-O-methyltransferase; COMT (inhibited by Ni2+, p-chloromercuribenzoate); flavonol 3'-O-methyltransferase; flavonol 3'/5'-methyltransferase
5. SAM + isorhamnetin => 3,3'-dimethylquercetin + SAH
   catalysed by: flavonol 3-O-methyltransferase
6. rhamnetin + SAM => 7,4'-dimethylquercetin + SAH + H+
   catalysed by: flavonol 7/4'-methyltransferase
7. SAM + quercetin => 3-O-methylquercetin + SAH + H+
   catalysed by: quercetin 3-O-methyltransferase (inhibited by 3-O-methylquercetin, p-chloromercuribenzoate, N-ethylmaleimide, SAH); flavonol 3-O-methyltransferase
8. SAM + 3-O-methylquercetin => SAH + 3,7-dimethylquercetin
   catalysed by: flavonol 7/4'-methyltransferase; 3-O-methylquercetin 7-O-methyltransferase (inhibited by Zn2+, N-ethylmaleimide, Co2+, Ca2+, p-chloromercuribenzoate, SAH, 3,7-dimethylquercetin, Cu2+)
9. 3-O-methylquercetin + SAM => 3,3'-dimethylquercetin + SAH
   catalysed by: flavonol 3'/5'-methyltransferase

Identifier: PWY-7161
